Organism: Plasmodium falciparum 3D7
Source: Malaria Parasite Metabolic Pathways (MPMP)

Proteins in the map:
- PF3D7_0109100: LCCL domain-containing protein
- PF3D7_0111500: UMP-CMP kinase, putative
- PF3D7_0113900: Plasmodium exported protein (hyp8)
- PF3D7_0204700: Sugar transporter
- PF3D7_0205900: 26S proteasome regulatory subunit RPN1, putative
- PF3D7_0206700: adenylosuccinate lyase
- PF3D7_0207600: serine repeat antigen 5
- PF3D7_0213100: protein SIS1
- PF3D7_0214000: T-complex protein 1 subunit theta
- PF3D7_0215700: DNA-directed RNA polymerase II subunit RPB2
- PF3D7_0302200: cytoadherence linked asexual protein 3.2
- PF3D7_0302900: exportin-1, putative
- PF3D7_0303700: lipoamide acyltransferase component of branched-chain alpha-keto acid dehydrogenase complex
- PF3D7_0307200: 60S ribosomal protein L7, putative
- PF3D7_0308200: T-complex protein 1 subunit eta
- PF3D7_0309500: asparagine synthetase [glutamine-hydrolyzing], putative
- PF3D7_0310600: SAC3/GNAP family-related protein, putative
- PF3D7_0317000: proteasome subunit alpha type-3, putative
- PF3D7_0317600: 40S ribosomal protein S11, putative
- PF3D7_0320800: ATP-dependent RNA helicase DDX6
- PF3D7_0322000: peptidyl-prolyl cis-trans isomerase
- PF3D7_0406100: V-type proton ATPase subunit B
- PF3D7_0413600: 26S protease regulatory subunit 6B, putative; 26S proteasome AAA-ATPase subunit RPT3
- PF3D7_0413700: lysine decarboxylase-like protein, putative
- PF3D7_0413900: ubiquitin carboxyl-terminal hydrolase 13, putative
- PF3D7_0415000: ATPase get3, putative, Get3
- PF3D7_0416800: small GTP-binding protein sar1
- PF3D7_0418200: eukaryotic translation initiation factor 3 subunit m, putative
- PF3D7_0419600: ran-specific GTPase-activating protein 1, putative
- PF3D7_0422400: 40S ribosomal protein S19
- PF3D7_0504600: 2-oxoisovalerate dehydrogenase subunit beta, mitochondrial, putative
- PF3D7_0505500: DNA mismatch repair protein MSH6, putative
- PF3D7_0507100: 60S ribosomal protein L4
- PF3D7_0511000: translationally-controlled tumor protein homolog
- PF3D7_0511800: inositol-3-phosphate synthase
- PF3D7_0512000: prefoldin subunit 6
- PF3D7_0512600: ras-related protein Rab-1B
- PF3D7_0513700: secreted ookinete protein, putative 6-cysteine protein
- PF3D7_0517000: 60S ribosomal protein L12, putative
- PF3D7_0518300: proteasome subunit beta type-1, putative
- PF3D7_0519400: 40S ribosomal protein S24
- PF3D7_0520900: S-adenosyl-L-homocysteine hydrolase adenosylhomocysteinase
- PF3D7_0525100: acyl-CoA synthetase
- PF3D7_0527000: DNA replication licensing factor MCM3, putative
- PF3D7_0528700: peptidyl-prolyl cis-trans isomerase
- PF3D7_0606900: glutaredoxin-like protein
- PF3D7_0607000: translation initiation factor IF-2, putative
- PF3D7_0608500: proteasome subunit alpha type-2, putative
- PF3D7_0608700: T-complex protein 1 subunit zeta
- PF3D7_0608800: ornithine aminotransferase
- PF3D7_0610400: histone H3
- PF3D7_0614500: 60S ribosomal protein L19
- PF3D7_0616800: malate:quinone oxidoreductase, putative
- PF3D7_0618500: malate dehydrogenase
- PF3D7_0619400: cell division cycle protein 48 homologue, putative
- PF3D7_0619500: acyl-CoA synthetase
- PF3D7_0621200: pyridoxine biosynthesis protein PDX1
- PF3D7_0621800: nascent polypeptide-associated complex subunit alpha, putative
- PF3D7_0621900: signal recognition particle subunit SRP68, putative
- PF3D7_0624000: hexokinase
- PF3D7_0624600: iswi chromatin-remodeling complex atpase
- PF3D7_0626800: pyruvate kinase
- PF3D7_0627500: protein DJ-1
- PF3D7_0627700: transportin
- PF3D7_0628100: hect domain-containing protein 1, putative
- PF3D7_0703500: erythrocyte membrane-associated antigen
- PF3D7_0705400: DNA replication licensing factor MCM7
- PF3D7_0708400: heat shock protein 90
- PF3D7_0714000: histone H2B variant
- PF3D7_0716800: eukaryotic translation initiation factor 3 subunit I, putative
- PF3D7_0717500: calcium-dependent protein kinase 4, CDPK4
- PF3D7_0717700: serine--tRNA ligase, putative
- PF3D7_0719700: 40S ribosomal protein S10, putative
- PF3D7_0721600: 40S ribosomal protein S5, putative
- PF3D7_0722400: OBG-like ATPase 1, putative
- PF3D7_0727400: proteasome subunit alpha type-5, putative
- PF3D7_0801000: Plasmodium exported protein PHISTc
- PF3D7_0802000: glutamate dehydrogenase, putative
- PF3D7_0802200: 1-cys peroxiredoxin
- PF3D7_0803800: proteasome subunit beta type-4
- PF3D7_0807300: ras-related protein Rab-18
- PF3D7_0807500: proteasome subunit alpha type-6, putative
- PF3D7_0807900: tyrosine--tRNA ligase
- PF3D7_0810000: acyl-CoA binding protein, putative
- PF3D7_0810600: ATP-dependent RNA helicase dbp1, putative
- PF3D7_0810800: hydroxymethyldihydropterin pyrophosphokinase-dihydropteroate synthase
- PF3D7_0812400: karyopherin alpha
- PF3D7_0814000: 60S ribosomal protein L13-2, putative
- PF3D7_0814200: DNA/RNA-binding protein Alba 1
- PF3D7_0814900: superoxide dismutase [Fe]
- PF3D7_0815200: importin beta, putative
- PF3D7_0815700: apicoplast ubiquitin-like protein aubl
- PF3D7_0818200: 14-3-3 protein
- PF3D7_0818900: PfHsp70-1
- PF3D7_0822500: leucine-rich repeat protein dynein light chain 1
- PF3D7_0822600: protein transport protein SEC23
- PF3D7_0826700: receptor for activated c kinase
- PF3D7_0827900: protein disulfide isomerase
- PF3D7_0831700: PfHsp70-x
- PF3D7_0903700: alpha tubulin 1
- PF3D7_0904800: replication protein A1, small fragment
- PF3D7_0906500: arginase
- PF3D7_0910100: exportin-T
- PF3D7_0912900: 26S proteasome regulatory subunit RPN8, putative
- PF3D7_0913200: elongation factor 1-beta
- PF3D7_0915100: SUMO-conjugating enzyme UBC9
- PF3D7_0915400: ATP-dependent 6-phosphofructokinase
- PF3D7_0916700: RNA-binding protein musashi, putative
- PF3D7_0917900: PfHsp70-2
- PF3D7_0918900: gamma-glutamylcysteine synthetase
- PF3D7_0919000: nucleosome assembly protein
- PF3D7_0920800: inosine-5'-monophosphate dehydrogenase
- PF3D7_0922100: ubiquitin-like protein, putative
- PF3D7_0922200: S-adenosylmethionine synthetase
- PF3D7_0922500: phosphoglycerate kinase
- PF3D7_0928900: guanylate kinase
- PF3D7_0929400: high molecular weight rhoptry protein 2
- PF3D7_0930300: merozoite surface protein 1
- PF3D7_0931800: proteasome subunit beta type-6, putative
- PF3D7_0932300: M18 aspartyl aminopeptidase
- PF3D7_0934500: V-type proton ATPase subunit E, putative
- PF3D7_0934800: cAMP-dependent protein kinase catalytic subunit
- PF3D7_1003500: 40S ribosomal protein S20e, putative
- PF3D7_1004000: 60S ribosomal protein L13, putative
- PF3D7_1006800: G-strand-binding protein 2
- PF3D7_1007900: eukaryotic translation initiation factor 3 subunit d, putative
- PF3D7_1008400: 26S protease regulatory subunit 4, putative
- PF3D7_1008700: tubulin beta chain
- PF3D7_1008900: adenylate kinase
- PF3D7_1011400: proteasome subunit beta type-5
- PF3D7_1011800: PRE-binding protein
- PF3D7_1012400: hypoxanthine-guanine phosphoribosyltransferase
- PF3D7_1012500: phosphoglucomutase, putative
- PF3D7_1012600: GMP synthase [glutamine-hydrolyzing]
- PF3D7_1014600: transcriptional coactivator ADA2
- PF3D7_1015200: cysteine--tRNA ligase, putative
- PF3D7_1015600: heat shock protein 60
- PF3D7_1015800: ribonucleoside-diphosphate reductase small chain, putative
- PF3D7_1015900: enolase
- PF3D7_1020100: flagellar outer arm dynein-associated protein, putative
- PF3D7_1021600: deoxyribose-phosphate aldolase, putative
- PF3D7_1026800: 40S ribosomal protein S2
- PF3D7_1027800: 60S ribosomal protein L3
- PF3D7_1029600: adenosine deaminase
- PF3D7_1037300: ADP, ATP carrier protein 1, aac1
- PF3D7_1103100: 60S acidic ribosomal protein P1, putative
- PF3D7_1104200: chromatin remodeling protein
- PF3D7_1105400: 40S ribosomal protein S4, putative
- PF3D7_1106000: RuvB-like helicase 2
- PF3D7_1107000: U6 snRNA-associated Sm-like protein LSm4, putative
- PF3D7_1108500: succinate--CoA ligase [ADP-forming] subunit alpha, putative
- PF3D7_1108600: endoplasmic reticulum-resident calcium binding protein
- PF3D7_1110500: vacuolar protein sorting-associated protein 35, putative
- PF3D7_1110700: actin-like protein, putative
- PF3D7_1113700: glyoxalase I
- PF3D7_1115400: cysteine proteinase falcipain 3
- PF3D7_1115600: peptidyl-prolyl cis-trans isomerase
- PF3D7_1117700: GTP-binding nuclear protein RAN/TC4
- PF3D7_1118300: insulinase, putative
- PF3D7_1123400: eukaryotic peptide chain release factor GTP-binding subunit, putative, erf3
- PF3D7_1124600: ethanolamine kinase
- PF3D7_1126200: 40S ribosomal protein S18, putative
- PF3D7_1127100: deoxyuridine 5'-triphosphate nucleotidohydrolase dUTP pyrophosphatase
- PF3D7_1127600: CRAL/TRIO domain-containing protein, putative
- PF3D7_1128100: prefoldin subunit 5, putative
- PF3D7_1128300: ATP-dependent 6-phosphofructokinase
- PF3D7_1129100: parasitophorous vacuolar protein 1
- PF3D7_1130200: 60S ribosomal protein P0
- PF3D7_1130400: 26S protease regulatory subunit 6A, putative
- PF3D7_1130700: structural maintenance of chromosomes protein 1, putative
- PF3D7_1132200: T-complex protein 1 subunit alpha
- PF3D7_1134000: PfHsp70-3
- PF3D7_1136300: tudor staphylococcal nuclease
- PF3D7_1136400: signal recognition particle subunit SRP72, putative
- PF3D7_1136500: casein kinase 1
- PF3D7_1138500: protein phosphatase 2C protein phosphatase PPM2
- PF3D7_1145400: dynamin-like protein
- PF3D7_1203700: nucleosome assembly protein
- PF3D7_1204300: eukaryotic translation initiation factor 5A
- PF3D7_1205100: O-phosphoseryl-tRNA(Sec) selenium transferase, putative
- PF3D7_1206200: eukaryotic translation initiation factor 3 subunit C, putative
- PF3D7_1206700: eukaryotic translation initiation factor 5, putative
- PF3D7_1211700: DNA replication licensing factor MCM5, putative
- PF3D7_1212500: glycerol-3-phosphate 1-O-acyltransferase
- PF3D7_1212700: eukaryotic translation initiation factor 3 subunit A, putative
- PF3D7_1213800: prolyl-tRNA synthetase proline--tRNA ligase
- PF3D7_1215000: thioredoxin peroxidase 2
- PF3D7_1216200: glycerol-3-phosphate dehydrogenase [NAD+], putative
- PF3D7_1216500: male development gene 1
- PF3D7_1218600: arginine-tRNA ligase; arginyl-tRNA synthetase
- PF3D7_1220500: ribosome biogenesis protein TSR3, putative
- PF3D7_1222300: endoplasmin, putative
- PF3D7_1224300: polyadenylate-binding protein 1, putative
- PF3D7_1225800: ubiquitin-activating enzyme E1
- PF3D7_1226600: proliferating cell nuclear antigen 2
- PF3D7_1229400: macrophage migration inhibitory factor
- PF3D7_1229500: T-complex protein 1 subunit gamma
- PF3D7_1230700: protein transport protein SEC13
- PF3D7_1232100: 60 kDa chaperonin
- PF3D7_1232200: dihydrolipoyl dehydrogenase, mitochondrial
- PF3D7_1235500: mRNA methyltransferase, putative, METTL14
- PF3D7_1235700: ATP synthase subunit beta, mitochondrial
- PF3D7_1238100: calcyclin binding protein, putative
- PF3D7_1238800: acyl-CoA synthetase
- PF3D7_1242800: rab specific GDP dissociation inhibitor
- PF3D7_1244100: N-alpha-acetyltransferase 15, NatA auxiliary subunit, putative
- PF3D7_1244600: ADP-ribosylation factor GTPase-activating protein 1, arfgap1
- PF3D7_1245100: kinesin-13, putative
- PF3D7_1248900: 26S protease regulatory subunit 8, putative
- PF3D7_1250100: osmiophilic body protein g377
- PF3D7_1251300: thymidylate kinase
- PF3D7_1252100: rhoptry neck protein 3
- PF3D7_1302100: gamete antigen 27/25
- PF3D7_1302800: 40S ribosomal protein S7, putative
- PF3D7_1304500: small heat shock protein, putative
- PF3D7_1306400: 26S protease regulatory subunit 10B, putative; 26S proteasome AAA-ATPase subunit RPT4, putative
- PF3D7_1308200: carbamoyl phosphate synthetase
- PF3D7_1309100: 60S ribosomal protein L24, putative
- PF3D7_1311500: 26S protease regulatory subunit 7, putative; 26S proteasome AAA-ATPase subunit RPT1, putative
- PF3D7_1311800: M1-family alanyl aminopeptidase
- PF3D7_1311900: V-type proton ATPase catalytic subunit A
- PF3D7_1316600: CTP:phosphocholine cytidylyltransferase
- PF3D7_1317100: DNA replication licensing factor MCM4
- PF3D7_1317800: 40S ribosomal protein S19
- PF3D7_1323100: 60S ribosomal protein L6, putative
- PF3D7_1323400: 60S ribosomal protein L23
- PF3D7_1324900: L-lactate dehydrogenase
- PF3D7_1325100: phosphoribosylpyrophosphate synthetase
- PF3D7_1325200: lactate dehydrogenase
- PF3D7_1328100: proteasome subunit beta type-7, putative
- PF3D7_1331700: glutamine--tRNA ligase, putative
- PF3D7_1332900: isoleucine--tRNA ligase, putative
- PF3D7_1333000: 20 kDa chaperonin
- PF3D7_1334200: chaperone binding protein, putative
- PF3D7_1338200: 60s ribosomal protein l6, putative
- PF3D7_1338300: elongation factor 1-gamma, putative
- PF3D7_1340600: RNA lariat debranching enzyme, putative
- PF3D7_1341200: 60S ribosomal protein L18, putative
- PF3D7_1342000: 40S ribosomal protein S6
- PF3D7_1342100: aconitate hydratase
- PF3D7_1343000: phosphoethanolamine N-methyltransferase
- PF3D7_1344200: PfHsp70-y
- PF3D7_1345700: isocitrate dehydrogenase [NADP], mitochondrial
- PF3D7_1346700: 6-cysteine protein transmission blocking target antigen precursor
- PF3D7_1347500: DNA/RNA-binding protein Alba 4
- PF3D7_1347700: ethanolamine-phosphate cytidylyltransferase
- PF3D7_1349100: nucleoside diphosphate hydrolase, putative
- PF3D7_1349200: glutamate--tRNA ligase, putative
- PF3D7_1352500: thioredoxin-related protein, putative
- PF3D7_1353800: proteasome subunit alpha type-4, putative
- PF3D7_1353900: proteasome subunit alpha type-7, putative
- PF3D7_1354500: adenylosuccinate synthetase
- PF3D7_1355100: DNA replication licensing factor MCM6
- PF3D7_1355500: serine/threonine protein phosphatase 5
- PF3D7_1357000: elongation factor 1-alpha
- PF3D7_1357800: T-complex protein 1 subunit delta, tcp-1-delta
- PF3D7_1357900: pyrroline-5-carboxylate reductase, putative
- PF3D7_1358700: yop1-like protein, putative
- PF3D7_1358800: 40S ribosomal protein S15
- PF3D7_1359400: Cugbp Elav-like family member 1
- PF3D7_1360800: falcilysin
- PF3D7_1361100: protein transport protein Sec24A
- PF3D7_1361900: proliferating cell nuclear antigen 1
- PF3D7_1366500: nucleoside diphosphate kinase
- PF3D7_1367700: alanine--tRNA ligase
- PF3D7_1368100: 26S proteasome regulatory subunit RPN11, putative
- PF3D7_1405600: ribonucleoside-diphosphate reductase small chain, putative
- PF3D7_1407000: LCCL domain-containing protein
- PF3D7_1407800: plasmepsin IV
- PF3D7_1408100: plasmepsin III histo-aspartic protease
- PF3D7_1408400: FANCJ-like helicase, putative
- PF3D7_1408600: 40S ribosomal protein S8e, putative
- PF3D7_1409800: CUGBP Elav-like family member 2
- PF3D7_1410400: rhoptry-associated protein 1
- PF3D7_1412300: nuclear transport factor 2, putative
- PF3D7_1412800: peptide N-myristoyltransferase glycylpeptide N-tetradecanoyltransferase
- PF3D7_1414400: serine/threonine protein phosphatase PP1
- PF3D7_1416500: NADP-specific glutamate dehydrogenase
- PF3D7_1416900: prefoldin subunit 2, putative
- PF3D7_1417800: DNA replication licensing factor MCM2
- PF3D7_1419300: glutathione S-transferase
- PF3D7_1420400: glycine--tRNA ligase
- PF3D7_1420700: surface protein P113
- PF3D7_1424100: 60S ribosomal protein L5, putative
- PF3D7_1424400: 60S ribosomal protein L7-3, putative
- PF3D7_1426000: 60S ribosomal protein L21
- PF3D7_1426100: transcription factor btf3, putative
- PF3D7_1426700: phosphoenolpyruvate carboxylase
- PF3D7_1427500: DNA mismatch repair protein MSH2, putative
- PF3D7_1428300: proliferation-associated protein 2g4, putative
- PF3D7_1429800: coatamer beta subunit, putative
- PF3D7_1430100: serine/threonine protein phosphatase 2A activator
- PF3D7_1432700: protein-L-isoaspartate(D-aspartate) O-methyltransferase, putative
- PF3D7_1434300: Hsp70/Hsp90 organizing protein
- PF3D7_1434800: mitochondrial acidic protein MAM33, putative
- PF3D7_1436000: glucose-6-phosphate isomerase
- PF3D7_1436600: cGMP-dependent protein kinase
- PF3D7_1437200: ribonucleoside-diphosphate reductase large subunit, putative
- PF3D7_1437700: succinyl-CoA ligase, putative
- PF3D7_1437900: HSP40, subfamily A
- PF3D7_1438900: thioredoxin peroxidase 1
- PF3D7_1439900: triosephosphate isomerase
- PF3D7_1441200: 60S ribosomal protein L1, putative
- PF3D7_1441400: FACT complex subunit SSRP1, putative
- PF3D7_1444800: fructose-bisphosphate aldolase
- PF3D7_1445100: histidine--tRNA ligase, putative
- PF3D7_1445900: ATP-dependent RNA helicase ddx17
- PF3D7_1446200: M17 leucyl aminopeptidase
- PF3D7_1451100: elongation factor 2
- PF3D7_1451800: sortilin
- PF3D7_1451900: ribosome biogenesis protein TSR1, putative
- PF3D7_1453800: glucose-6-phosphate dehydrogenase-6-phosphogluconolactonase
- PF3D7_1454400: aminopeptidase P
- PF3D7_1454700: 6-phosphogluconate dehydrogenase, decarboxylating, putative
- PF3D7_1455800: LCCL domain-containing protein
- PF3D7_1456800: V-type H(+)-translocating pyrophosphatase, putative, VP1
- PF3D7_1457000: signal peptide peptidase
- PF3D7_1458400: aminodeoxychorismate lyase
- PF3D7_1459000: ATP-dependent RNA helicase DBP5
- PF3D7_1460700: 60S ribosomal protein L27
- PF3D7_1461900: valine--tRNA ligase, putative
- PF3D7_1462800: glyceraldehyde-3-phosphate dehydrogenase
- PF3D7_1463200: replication factor C subunit 3, putative
- PF3D7_1463500: fam-a protein
- PF3D7_1465900: 40S ribosomal protein S3
- PF3D7_1466100: protein phosphatase containing kelch-like domains
- PF3D7_1466300: 26S proteasome regulatory subunit RPN2, putative
- PF3D7_1470900: proteasome subunit beta type-2, putative
- PF3D7_1471100: exported protein 2
- PF3D7_1472900: dihydroorotase, putative
- PF3D7_1474800: proteasome subunit alpha type-1, putative
- PF3D7_1474900: trailer hitch homolog, putative
- PF3D7_1475500: LCCL domain-containing protein

This is the pathway Proteins with ATPase activity

Category: Biochemistry > Post-translational - Other protein modifications
